EZR: pathway-derived functional interactions
Reactome functional interaction network. Organism: Homo sapiens.

EZR acts on [activation] CASP8, FADD, FAS, FASLG.
EZR is acted on by [activation] OTOG, OTOGL, RHOA, ROCK1, ROCK2, STK26, STRC.
EZR is acted on by [catalysis] PRKCQ.
EZR is functionally linked, without direction, to [same complex, shared input] DCC, L1CAM, SDC2.
EZR is functionally linked, without direction, to [same complex] CAPZA1, CAPZA2, CAPZB, CASK, CDH23, CIB2, CLIC5, EPB41L1, EPB41L3, EPS8, EPS8L2, ESPN, ESPNL, FSCN2, GRXCR1, GRXCR2, GSN, LHFPL5, MPP1, MSN, MYH9, MYO15A, MYO1C, MYO3A, MYO3B, MYO7A, PCDH15, PJVK, PLS1, RDX, RIPOR2, SPTAN1, SPTBN1, TMC1, TMC2, TMIE, TPRN, TRIOBP, TWF1, TWF2, USH1C, USH1G, WHRN, XIRP2.
EZR is functionally linked, without direction, to [same reaction] CLTC.